# CG8314, CG8314 gene product from transcript CG8314-RA (Drosophila melanogaster)

Lipid-related gene in the LIPID MAPS Proteome Database (LMP009078). Gene ID 36757. UniProt Q7K3T4.

Synonyms: anon-WO0118547.93; Dmel\CG8314
Map Location: 52D9-52D9
Catalytic Activity: Palmitoyl-CoA + [protein]-L-cysteine = [protein]-S-palmitoyl-L-cysteine + CoA.
Similarity: Belongs to the DHHC palmitoyltransferase family.
Similarity: Contains 1 DHHC-type zinc finger.
Similarity: Contains DHHC-type zinc finger.
GO function: protein-cysteine S-palmitoyltransferase activity (ISS); zinc ion binding (IEA)
GO process: protein palmitoylation (ISS)
GO component: Golgi apparatus (IDA); integral component of membrane (IEA)
Domains: Zinc finger, DHHC-type, palmitoyltransferase